Caption: Inulin supplementation significantly modified the metabolic pathways' correlations based on the specific metabolites and Kyoto Encyclopedia of Genes and Genomes (KEGG) pathways. Red indicates upregulation, and green indicates downregulation. The rounded rectangles with different colors represent pathways enriched according to KEGG analysis. The black compounds and gray rectangles represent nonsignificant metabolites and pathways. Dotted lines indicate indirect reactions. CON = control; INU = inulin; AICAR = 5-aminoimidazole-4-carboxamide ribonucleotide; PRPP = phosphoribosyl pyrophosphate; dUMP = 2′-deoxyuridine 5′-monophosphate disodium salt
Paper: Effects of inulin on growth performance and intestinal health of broilers by modulating intestinal microbiota and metabolome. Yipeng Li, et al. Anim Nutr. 2025 Dec;23(NA). PMC12664056, F7
Pathway figure: Inulin supplementation significantly modified the metabolic pathways' correlations based on the specific metabolites and Kyoto Encyclopedia of Genes and Genomes (KEGG) pathways
